# CCR5-GNB/G-PLCB/G-PKC signaling pathway
KEGG network element N00428, Homo sapiens
Type: Reference

## Definition
CCL5 -> CCR5 -> GNB/G -> PLCB -> (Ca2+,DAG) -> PKC

## Steps
Step 1: CCL5 activates CCR5.
Step 2: CCR5 activates GNB/G (GNB1, GNB2, GNB3, GNB4, GNB5, GNG2, GNG3, GNG4, GNG5, GNG7, GNG8, GNG10, GNG11, GNG12, GNG13, GNGT1, GNGT2).
Step 3: GNB/G activates PLCB (PLCB1, PLCB2, PLCB3, PLCB4).
Step 4: PLCB leads to (Ca2+,DAG) (Calcium cation, Diacylglycerol).
Step 5: (Ca2+,DAG) activates PKC (PRKCA, PRKCB, PRKCG).

## Metabolites
* Calcium cation (C00076)
* Diacylglycerol (C00165)

## Genes
* CCL5; C-C motif chemokine ligand 5 (GeneID 6352)
* CCR5; C-C motif chemokine receptor 5 (gene/pseudogene) (GeneID 1234)
* GNB1; G protein subunit beta 1 (GeneID 2782)
* GNB2; G protein subunit beta 2 (GeneID 2783)
* GNB3; G protein subunit beta 3 (GeneID 2784)
* GNB4; G protein subunit beta 4 (GeneID 59345)
* GNB5; G protein subunit beta 5 (GeneID 10681)
* GNG2; G protein subunit gamma 2 (GeneID 54331)
* GNG3; G protein subunit gamma 3 (GeneID 2785)
* GNG4; G protein subunit gamma 4 (GeneID 2786)
* GNG5; G protein subunit gamma 5 (GeneID 2787)
* GNG7; G protein subunit gamma 7 (GeneID 2788)
* GNG8; G protein subunit gamma 8 (GeneID 94235)
* GNG10; G protein subunit gamma 10 (GeneID 2790)
* GNG11; G protein subunit gamma 11 (GeneID 2791)
* GNG12; G protein subunit gamma 12 (GeneID 55970)
* GNG13; G protein subunit gamma 13 (GeneID 51764)
* GNGT1; G protein subunit gamma transducin 1 (GeneID 2792)
* GNGT2; G protein subunit gamma transducin 2 (GeneID 2793)
* PLCB1; phospholipase C beta 1 (GeneID 23236)
* PLCB2; phospholipase C beta 2 (GeneID 5330)
* PLCB3; phospholipase C beta 3 (GeneID 5331)
* PLCB4; phospholipase C beta 4 (GeneID 5332)
* PRKCA; protein kinase C alpha (GeneID 5578)
* PRKCB; protein kinase C beta (GeneID 5579)
* PRKCG; protein kinase C gamma (GeneID 5582)

## Network maps
* Chemokine signaling (viruses) (nt06124)
* Human cytomegalovirus (HCMV) (nt06167)

## Pathways
* Chemokine signaling pathway (hsa04062)

## References
* Wu Y and Yoder A. Chemokine coreceptor signaling in HIV-1 infection and pathogenesis. PLoS Pathog 5:e1000520 (2009) doi:10.1371/journal.ppat.1000520
* Shideman CR et al. CCL5 evokes calcium signals in microglia through a kinase-, phosphoinositide-, and nucleotide-dependent mechanism. J Neurosci Res 83:1471-84 (2006) doi:10.1002/jnr.20839
* Dorsam RT and Gutkind JS. G-protein-coupled receptors and cancer. Nat Rev Cancer 7:79-94 (2007) doi:10.1038/nrc2069
* Kawakami T and Xiao W. Phospholipase C-beta in immune cells. Adv Biol Regul 53:249-57 (2013) doi:10.1016/j.jbior.2013.08.001
